Text mining of the figure suggests these Homo sapiens genes: WDTC1, NAGS, PLK1, SLC17A5

Caption: The metabolic pathways involved in agmatine biosynthesis in E. coli. (D), deletion of the genes in the chromosome; (O), overexpression of the genes on the recombinant plasmid; AST pathway, the arginine succinyltransferase pathway.
Paper: Metabolic engineering of Escherichia coli for agmatine production. Daqing Xu, et al. Eng Life Sci. 2019 Jan;19(1):13-20. PMC6999530, F1
Pathway figure: Metabolic pathways involved in agmatine biosynthesis in E. coli
